Pathway figure: Schematic model of AA release in endothelial cells
Paper: PMC5942144
